# FMN regulon

Organism: Thermus thermophilus HB27
Source: RegPrecise 3
Regulator type: RNA regulatory element
Size: 3 genes in 1 operons
Method: comparative genomics reconstruction; positions are relative to the first gene's start codon

Regulated operons:
Operon ribD-ribE-ribBA
  Element: GCACCTCCTTCGGGG... at -126 (score 98.5)
  ribD (TTC0699): Diaminohydroxyphosphoribosylaminopyrimidine deaminase (EC 3.5.4.26) / 5-amino-6-(5-phosphoribosylamino)uracil reductase (EC 1.1.1.193)
  ribE (TTC0698): Riboflavin synthase alpha chain (EC 2.5.1.9)
  ribBA (TTC0697): 3,4-dihydroxy-2-butanone 4-phosphate synthase / GTP cyclohydrolase II (EC 3.5.4.25)

Biological process: Riboflavin biosynthesis
Effector: Flavin mononucleotide
Regulator family: RF00050
Regulog: FMN - Deinococcus-Thermus
